Cisplatin
Rattus, Comparative Toxicogenomics Database, MeSH D002945

Interactions in context:
- GSTP1 protein results in decreased susceptibility to Cisplatin (PMID 12964789)
